1,1-Dichloroethane (cpd19513) in ModelSEED biochemistry

formula C2H4Cl2, charge 0, mass 98.0; SMILES CC(Cl)Cl; InChIKey SCYULBFZEHDVBN-UHFFFAOYSA-N

KEGG C18247

Formed in:
- H+ + 1,1,1-Trichloroethane <=> Cl- + 1,1-Dichloroethane (rxn16016, EC 1.97.1.-)
- Cl- + Chloroethane => H+ + 1,1-Dichloroethane (rxn16017, EC 1.97.1.-)